Transcription factor: ETV4 (ETS variant transcription factor 4)
Species: Homo sapiens
Database: TRRUST v2
Content: regulatory links found by sentence-based text mining and checked by hand

Activated targets (10):
- AGTR1 (angiotensin II receptor type 1): PMID 8206588
- CCND2 (cyclin D2): PMID 9339900
- CCND3 (cyclin D3): PMID 17467662
- ETS1 (ETS proto-oncogene 1, transcription factor): PMID 8247540
- MMP14 (matrix metallopeptidase 14): PMID 15756447, 18425363
- MMP7 (matrix metallopeptidase 7): PMID 11158322, 12851697
- MUC4 (mucin 4, cell surface associated): PMID 15461591
- PTGS2 (prostaglandin-endoperoxide synthase 2): PMID 11274170
- TERT (telomerase reverse transcriptase): PMID 14678994
- VIM (vimentin): PMID 8895512

Repressed targets (1):
- ERBB2 (erb-b2 receptor tyrosine kinase 2): PMID 10655108, 15235125, 16632435, 17168666, 7914192

Targets, direction not stated (11):
- BDKRB1 (bradykinin receptor B1): PMID 10842322
- BTS1: PMID 9030974
- EGLN1 (egl-9 family hypoxia inducible factor 1): PMID 22075993
- GBA1 (glucosylceramidase beta 1): PMID 9272862
- MMP1 (matrix metallopeptidase 1): PMID 9794472
- MMP2 (matrix metallopeptidase 2): PMID 10506168, 15317818
- PLAUR (plasminogen activator, urokinase receptor): PMID 11234878
- SYN2 (synapsin II): PMID 7592648
- TGFBR2 (transforming growth factor beta receptor 2): PMID 14976186
- TIMP2 (TIMP metallopeptidase inhibitor 2): PMID 8810321
- TNF (tumor necrosis factor): PMID 7896795
